Organism: Drosophila melanogaster

Ligands in cell-cell communication lists:
1. Pvf1: listed by FlyPhoneDB, FlyPhoneDB2; [this receptor] RTK signaling pathway; high rank; annotation
2. Pvf2: listed by FlyPhoneDB, FlyPhoneDB2; [this receptor] RTK signaling pathway; high rank; annotation
3. Pvf3: listed by FlyPhoneDB, FlyPhoneDB2; [this receptor] RTK signaling pathway; high rank; annotation
4. Sema1a (Semaphorin-1A): listed by FlyPhoneDB2; other; moderate rank; prediction

Receptor: Pvr